CASP8 (caspase 8, apoptosis-related cysteine peptidase)
Signalling relations curated in SPIKE. Organism: Homo sapiens.

Member of: ripoptosome (complex); casp8-CFLAR (complex); TNF-alpha induced complex II (complex); TNF-alpha induced complex IIb (complex); secondary DISC (complex); caspases, initiator (family); pid_m_201619_FASLG/FAS/FADD/FAF1/Caspase 8 (complex)
Upstream: ATM regulates (effect not stated) CASP8 by phosphorylation [Matsuoka 2007, PMID 17525332]
Upstream: CASP3 activates (+) CASP8 by proteolytic processing. feedback activation loop [Slee 1999, PMID 9922454]
Upstream: CASP8AP2 activates (+) CASP8 by physical interaction [Imai 1999, PMID 10235259]
Upstream: E2F1 activates (+) CASP8 by transcription regulation. Generated from Curie catalysis cre916 and reaction () [Calzone 2008, PMID 18319725]
Upstream: IRF1 activates (+) CASP8 by transcription regulation [Frontini 2009, PMID 19129219] [Ruiz-Ruiz 2004, PMID 14993214]
Upstream: HIP1 activates (+) CASP8. Extracted automatically from Kegg XML filespath:hsa05040
Upstream: CASP2 activates (+) CASP8 by proteolytic processing [Shin 2005, PMID 16193064] [Lin 2004, PMID 15262979]
Upstream: CFLAR inhibits (-) CASP8 by physical interaction [Scaffidi 1999, PMID 9880531]
Upstream: FADD activates (+) CASP8 by physical interaction [Boldin 1996, PMID 8681376]
Downstream: CASP8 activates (+) CASP6 [Kruyt 2008, PMID 18329793]
Downstream: CASP8 activates (+) CASP7. Also Extracted automatically from Kegg XML filespath:hsa04210 [Kruyt 2008, PMID 18329793]
Downstream: CASP8 activates (+) BID by proteolytic processing [Li 1998, PMID 9727492] [Luo 1998, PMID 9727491]
Downstream: CASP8 inhibits (-) MAP3K14 by proteolytic processing [Hu 2000, PMID 10753878]
Downstream: CASP8 inhibits (-) TRAF1 by proteolytic processing [Leo 2001, PMID 11098060]
Downstream: CASP8 inhibits (-) AR by proteolytic processing [Wellington 1998, PMID 9535906]
Downstream: CASP8 activates (+) TP63 by proteolytic processing [Sayan 2007, PMID 17581882]
Downstream: CASP8 activates (+) TP73 by proteolytic processing [Sayan 2008, PMID 18362891]
Downstream: CASP8 inhibits (-) RIPK1 by proteolytic processing [Sakurai 2003, PMID 12842894] [DiDonato 1996, PMID 8657102] [Chaudhary 2000, PMID 11002417] [Kim 2000, PMID 11002422] [Heissmeyer 1999, PMID 10469655] [Petro 2001, PMID 11042193]
Downstream: CASP8 activates (+) PAK2 by proteolytic processing [Fischer 2006, PMID 16186808]
Downstream: CASP8 activates (+) CASP3 by proteolytic processing [Rank 2001, PMID 11437602] [Stennicke 1998, PMID 9765224]
Interacts with: RPAIN (IP) [PMID 12887920]; RIPK1 (Y2H) [PMID 17145710]; TRADD (Y2H) [PMID 17145710]; NUCLEOLIN [PMID 17290218]; NUCB2 [PMID 18154733]; NUCB1 [PMID 18154733]; FAS (Y2H) [PMID 16498403, 17145710]; FASLG (Y2H) [PMID 16498403, 17145710]; VIM (IP) [PMID 16169070]; ARC (IP) [PMID 18245485]; CASP10 (Y2H) [PMID 11717445, 17145710, 17159907]; TOPORS (IP) [PMID 17290218]; UPK3B [PMID 11260720]; CASP8 [PMID 11717445, 16169070]; CASP8 [PMID 11717445, 16169070]; BCAP31 (Y2H) [PMID 9334338, 17145710]; TFCP2 (IP) [PMID 16169070, 16713569]; TRAF6 [PMID 16920630]; TRAF2 (Y2H) [PMID 17145710]; TRAF1 (Y2H) [PMID 17145710]; MAPK1 (IP) [PMID 17290218]; MAPK3 (IP) [PMID 17290218]; CHD3 (IP) [PMID 16169070]; HSPA5 [PMID 19632185]; OTUD7B (IP) [PMID 19427028]
Interacts with: CASP8AP2 (Y2H) [PMID 10235259]; BIRC2 (Y2H) [PMID 17145710]; CDK5R1 [PMID 11260720]; CFLAR (Y2H) [PMID 17145710, 17159907]; SQSTM1 (IP) [PMID 19427028]; TNFRSF10A [PMID 19427028]; FADD (Y2H) [PMID 11717445, 17145710, 17159907]; TNFSF10 (Y2H) [PMID 17145710]; EDA2R (Y2H) [PMID 17145710]; AR (IP) [PMID 16713569, 17170703]; TAP1 (IP) [PMID 18328427]